MNXR143987: reaction in the MetaNetX namespace

Reaction: UDP + a (2R,3R)-flavan-3-ol-3'-O-glucoside = UDP-alpha-D-glucose + a (2R,3R)-flavan-3-ol
Not balanced or not checked.
EC numbers: 2.4.1.M12

The same reaction in each source database:
- MetaCyc RXN-17698: UDP-alpha-D-glucose + a (2R,3R)-flavan-3-ol => a (2R,3R)-flavan-3-ol-3'-O-glucoside + UDP + H+
